Effect of maternal supraphysiological hypercholesterolemia on the endothelial L-arginine/NO signaling pathway
Role for Tetrahydrobiopterin in the Fetoplacental Endothelial Dysfunction in Maternal Supraphysiological Hypercholesterolemia. Andrea Leiva, et al. Oxid Med Cell Longev. 2016;2016:5346327. PMC4677232, F2

Effect of maternal supraphysiological hypercholesterolemia on the endothelial L-arginine/NO signaling pathway. In umbilical vein endothelial cells from pregnancies complicated by maternal physiological hypercholesterolemia, the amino acid L-arginine is taken up by the human cationic amino acid transporter 1 (hCAT-1) and metabolized by endothelial nitric oxide synthase (eNOS) and, to a lesser extent, arginases. This phenomenon occurs in the presence of tetrahydrobiopterin (BH4), resulting in NO generation. BH4 is generated by the enzyme GTP cyclohydrolase 1 (GTPCH1), which is coded by the gch1 gene and whose substrate is GTP. In cells from pregnancies where the pregnant women had maternal supraphysiological hypercholesterolemia, hCAT-1-mediated L-arginine transport is increased (⇑), increasing the availability of this amino acid for eNOS and arginases. In this pathological condition, L-arginine is mainly used by arginases, limiting the formation of NO via eNOS. In addition, eNOS has reduced (⇓) activity because of the lower phosphorylation of Ser1177 and the bioavailability of BH4. The reduction in the BH4 concentration results from a reduced expression of gch1, leading to eNOS uncoupling and the generation of a superoxide anion (O2∙−). The O2∙− reacts with NO to form peroxynitrite (ONOO−; from data in [–, ]).

Text mining of the figure suggests these Homo sapiens genes: PTHLH, GCH1, THRB, SLC7A1, NOS3, THRA
